One subsystem of iWFL_1372, a genome-scale metabolic model of Escherichia coli W: 1 reaction and 1 gene.

reaction | equation | compartment | EC | gene rule | PMID
2-oxo-hept-3-ene-1,7-dioate hydratase | 2-Oxohept-3-ene-1,7-dioate + H2O -> 2,4-Dihydroxyhept-2-enedioate | cytosol | 4.2.1.- | yegU [ECW_m2300] | -

Subsystem: Tyrosine metabolism